phosphatidylethanolamine bioynthesis (BRENDA pathway; reactions matched in BKMS-react)

1. phosphatidyl-L-serine = phosphatidylethanolamine + CO2
   enzyme: phosphatidylserine decarboxylase (EC 4.1.1.65) [Homo sapiens PISD; Mus musculus Pisd; Saccharomyces cerevisiae S288C PSD1, PSD2; Escherichia coli K-12 psd; Arabidopsis thaliana PSD1, PSD2, PSD3; Bacillus subtilis subsp. subtilis str. 168 psd]
   note: natural substrates
   ids: KEGG R02055; MetaCyc PHOSPHASERDECARB-RXN; SABIO-RK 2072; BRENDA BR326
2. CDP-diacylglycerol + choline = CMP + phosphatidylcholine
   enzyme: phosphatidylcholine synthase (EC 2.7.8.24)
   note: natural substrates, generic
   ids: KEGG R05794; MetaCyc 2.7.8.24-RXN; BRENDA BR37018
3. CDP-diacylglycerol + L-serine = CMP + (3-sn-phosphatidyl)-L-serine
   enzyme: archaetidylserine synthase (EC 2.7.8.38); CDP-diacylglycerol-serine O-phosphatidyltransferase (EC 2.7.8.8) [Saccharomyces cerevisiae S288C CHO1; Escherichia coli K-12 pssA; Bacillus subtilis subsp. subtilis str. 168 pssA]
   note: natural substrates, generic
   ids: KEGG R01800; MetaCyc PHOSPHASERSYN-RXN; BRENDA BR47912
4. ATP + choline = ADP + phosphocholine
   enzyme: choline kinase (EC 2.7.1.32) [Homo sapiens CHKA, CHKB; Mus musculus Chka, Chkb; Saccharomyces cerevisiae S288C CKI1; Arabidopsis thaliana CK1, At1g74320, At4g09760]; ethanolamine kinase (EC 2.7.1.82) [Homo sapiens CHKA, CHKB, ETNK1, ETNK2; Mus musculus Chka, Chkb, Etnk1, Etnk2; Saccharomyces cerevisiae S288C EKI1; Arabidopsis thaliana EMB1187]
   note: natural substrates
   ids: KEGG R01021; MetaCyc CHOLINE-KINASE-RXN; SABIO-RK 1310; BRENDA BR47772
5. choline = trimethylamine + acetaldehyde
   enzyme: choline trimethylamine-lyase (EC 4.3.99.4)
   note: natural substrates
   ids: MetaCyc RXN-13946; BRENDA BR50480
6. S-adenosyl-L-methionine + phosphatidylethanolamine = S-adenosyl-L-homocysteine + phosphatidyl-N-methylethanolamine
   enzyme: phosphatidylethanolamine N-methyltransferase (EC 2.1.1.17) [Homo sapiens PEMT; Mus musculus Pemt; Saccharomyces cerevisiae S288C CHO2, OPI3]
   note: natural substrates
   ids: KEGG R02056; MetaCyc 2.1.1.17-RXN; SABIO-RK 2073; BRENDA BR43883
7. S-adenosyl-L-methionine + phosphatidyl-N-methylethanolamine = S-adenosyl-L-homocysteine + phosphatidyl-N-dimethylethanolamine
   enzyme: phosphatidyl-N-methylethanolamine N-methyltransferase (EC 2.1.1.71) [Homo sapiens PEMT; Mus musculus Pemt; Saccharomyces cerevisiae S288C OPI3; Arabidopsis thaliana PLMT]; phosphoethanolamine N-methyltransferase (EC 2.1.1.103) [Arabidopsis thaliana NMT1, NMT2, NMT3]; methylene-fatty-acyl-phospholipid synthase (EC 2.1.1.16); phosphatidylethanolamine N-methyltransferase (EC 2.1.1.17) [Homo sapiens PEMT; Mus musculus Pemt; Saccharomyces cerevisiae S288C CHO2, OPI3]
   note: subsequently R01320; natural substrates
   ids: KEGG R03424; MetaCyc 2.1.1.71-RXN; SABIO-RK 3222; BRENDA BR43914
8. S-adenosyl-L-methionine + phosphatidyl-N,N-dimethylethanolamine = S-adenosyl-L-homocysteine + phosphatidylcholine
   enzyme: phosphatidyl-N-methylethanolamine N-methyltransferase (EC 2.1.1.71) [Homo sapiens PEMT; Mus musculus Pemt; Saccharomyces cerevisiae S288C OPI3; Arabidopsis thaliana PLMT]; methylene-fatty-acyl-phospholipid synthase (EC 2.1.1.16); phosphatidylethanolamine N-methyltransferase (EC 2.1.1.17) [Homo sapiens PEMT; Mus musculus Pemt; Saccharomyces cerevisiae S288C CHO2, OPI3]
   note: natural substrates
   ids: KEGG R01320; MetaCyc RXN4FS-2; SABIO-RK 1534; BRENDA BS319863
9. ATP + ethanolamine = ADP + O-phosphoethanolamine
   enzyme: choline kinase (EC 2.7.1.32) [Homo sapiens CHKA, CHKB; Mus musculus Chka, Chkb; Saccharomyces cerevisiae S288C CKI1; Arabidopsis thaliana CK1, At1g74320, At4g09760]; ethanolamine kinase (EC 2.7.1.82) [Homo sapiens CHKA, CHKB, ETNK1, ETNK2; Mus musculus Chka, Chkb, Etnk1, Etnk2; Saccharomyces cerevisiae S288C EKI1; Arabidopsis thaliana EMB1187]
   note: natural substrates
   ids: KEGG R01468; MetaCyc ETHANOLAMINE-KINASE-RXN; SABIO-RK 1644; BRENDA BR47808
10. CTP + ethanolamine phosphate = diphosphate + CDP-ethanolamine
   enzyme: ethanolamine-phosphate cytidylyltransferase (EC 2.7.7.14) [Homo sapiens PCYT2; Mus musculus Pcyt2; Saccharomyces cerevisiae S288C ECT1; Arabidopsis thaliana PECT1]; choline-phosphate cytidylyltransferase (EC 2.7.7.15) [Homo sapiens PCYT1A, PCYT1B; Mus musculus Pcyt1a, Pcyt1b; Saccharomyces cerevisiae S288C PCT1; Arabidopsis thaliana CCT1, CCT2]
   note: natural substrates
   ids: KEGG R02038; MetaCyc 2.7.7.14-RXN; SABIO-RK 2060; BRENDA BR47863
11. CTP + phosphocholine = diphosphate + CDP-choline
   enzyme: choline-phosphate cytidylyltransferase (EC 2.7.7.15) [Homo sapiens PCYT1A, PCYT1B; Mus musculus Pcyt1a, Pcyt1b; Saccharomyces cerevisiae S288C PCT1; Arabidopsis thaliana CCT1, CCT2]; N-methylphosphoethanolamine cytidylyltransferase (EC 2.7.7.57)
   note: natural substrates
   ids: KEGG R01890; MetaCyc 2.7.7.15-RXN; SABIO-RK 1949; BRENDA BR47864
12. CDP-choline + 1,2-diacyl-sn-glycerol = CMP + a phosphatidylcholine
   enzyme: ethanolaminephosphotransferase (EC 2.7.8.1) [Homo sapiens CEPT1, SELENOI; Mus musculus Cept1, Selenoi; Saccharomyces cerevisiae S288C EPT1; Arabidopsis thaliana AAPT1, AAPT2]; diacylglycerol cholinephosphotransferase (EC 2.7.8.2) [Homo sapiens CEPT1, CHPT1; Mus musculus Cept1, Chpt1; Saccharomyces cerevisiae S288C CPT1, EPT1; Arabidopsis thaliana AAPT1, AAPT2]
   note: natural substrates
   ids: KEGG R01321; MetaCyc RXN-5781; SABIO-RK 1535; BRENDA BR47989
13. CDP-ethanolamine + 1,2-diacyl-sn-glycerol = CMP + a phosphatidylethanolamine
   enzyme: ethanolaminephosphotransferase (EC 2.7.8.1) [Homo sapiens CEPT1, SELENOI; Mus musculus Cept1, Selenoi; Saccharomyces cerevisiae S288C EPT1; Arabidopsis thaliana AAPT1, AAPT2]; diacylglycerol cholinephosphotransferase (EC 2.7.8.2) [Homo sapiens CEPT1, CHPT1; Mus musculus Cept1, Chpt1; Saccharomyces cerevisiae S288C CPT1, EPT1; Arabidopsis thaliana AAPT1, AAPT2]
   note: natural substrates
   ids: KEGG R02057; MetaCyc ETHANOLAMINEPHOSPHOTRANSFERASE-RXN; SABIO-RK 2074; BRENDA BR47990
Gene names in square brackets are Swiss-Prot proteins with that EC number.